Pathway figure: Alternative pathway of calcitonin gene‐related peptide (CGRP) for treatments of Alzheimer's type dementia
Paper: Calcitonin gene‐related peptide (CGRP): A novel target for Alzheimer's disease. Yogendra Singh, et al. CNS Neurosci Ther. 2017 Jun;23(6):457-461. PMC6492742, Figure 1
Possible Homo sapiens genes, matched automatically to the figure's text: S100A12, GPR162, ACHE, CREB5, MMP9, NFKB1, CREB3, CREB1, ATF2, CREM, CREB3L3, CREB3L1, PIK3CG, PIK3R3, PRKACA, NFKB2, REL, RELA, RELB, CREB3L4, MAPT, TNF, ATF1, CREB3L2, PIK3CB, PIK3CD, PRKAR1A, PRKAR1B, PRKACB, PRKACG, PIK3R5, PIK3R4, PRKAR2A, PRKAR2B, PIK3R6, PIK3CA
